EC 1.14.13.94: lithocholate 6beta-hydroxylase (BRENDA)
Synonyms: 3A10/lithocholic acid 6beta-hydroxylase, 6beta-hydroxylase, CYP3A10, cytochrome P450 3A10/lithocholic acid, cytochrome P450 3A10/lithocholic acid 6beta-hydroxylase, lithocholate 6beta-monooxygenase, lithocholic acid 6beta-hydroxylase